# G protein-coupled receptor 82
KEGG ortholog K08420
Symbol: GPR82

[Functional classification]
KEGG Orthology (KO) > Brite Hierarchies > Protein families: signaling and cellular processes > G protein-coupled receptors
G protein-coupled receptors > Rhodopsin family > Others > Orphan GPCRs / unclassified GPCRs

[Genes in model organisms]
Homo sapiens (human): GPR82
Mus musculus (house mouse): Gpr82
Rattus norvegicus (rat): Gpr82
Danio rerio (zebrafish): si:dkey-216e24.9

[References]
Lee DK et al. Discovery and mapping of ten novel G protein-coupled receptor genes. Gene 275:83-91 (2001) PMID:11574155
